Lysine biosyntheis

Organism: Toxoplasma gondii ME49
Source: Library of Apicomplexan Metabolic Pathways (LAMP)

Enzymes:
- Aspartate semialdehyde dehydrogenase; EC Number: 1.2.1.11; Gene id: TGME49_205420; Protein localisation: Cytosol; Localisation data source: GO annotation
- 4-hydroxy-tetrahydrodipicolinate reductase; EC Number: 1.17.1.8; Gene id: TGME49_243680; Protein localisation: Cytosol; Localisation data source: GO annotation
- Aspartate kinase; EC Number: 2.7.2.4; Gene id: TGME49_227090
- Diaminopimelate decarboxylase; EC Number: 4.1.1.20; Gene id: TGME49_278740
- 4-hydroxy-tetrahydrodipicolinate synthase; EC Number: 4.3.3.7; Gene id: TGME49_242300

Lysine biosynthesis is one of the unique metabolic capabilities of cyst forming Coccidia such as Toxoplasma gondii. Toxoplasma genome analysis shows that it has the unique metabolic capability to synthesise lysine, an essential amino acid in humans. This capability is absent in other Apicomplexa. Toxoplasma can convert aspartate into lysine via the diaminopimelate pathway [1]. This pathway takes place via four different routes in different organisms (KEGG Lysine biosynthesis pathway). Of these, three variants belong to different groups of prokaryotes and the plant variant of the pathway was identified recently in Arabidopsis thaliana [2]. The first four enzymes (aspartate kinase, aspartate semialdehyde dehydrogenase, dihydrodipicolinate synthase and dihydrodipicolinate reductase) and the last enzyme (diaminopimelate decarboxylase) is the same in all variants of the pathway and these five enzymes are present in Toxoplasma. Of these five enzymes, diaminopimelate decarboxylase, the last enzyme of the pathway is the only protein to have peptide evidence from MS-based proteomics so far. The homology-based analysis of the Toxoplasma genome has not led to identification of the middle enzymes of any routes even with low sequence similarity. The reason for this is unknown which could be absence of the functional pathway, errors in gene models or the pathway may take place via another route in Toxoplasma and the enzymes involved may be present as hypothetical proteins in the genome.

Sources and fates of metabolites:
- substrate L-Aspartate, from Asparagine and aspartate metabolism, Host
- product Lysine, used in Lysine degradation
- substrate Pyruvate, from Glycolysis
